SUCLG2 (Homo sapiens): relations recorded in PathBank
These relations were computed from reaction records, so a cited paper may support only one of the underlying steps.

SUCLG2 catalyses a step that follows the step catalysed by ACAA2 [PMID 7649996, 7775433, 7923814, 9469587, 9568246, 9765291 and 8 more]; ACAT1 [PMID 676035, 9765291, 13783048]; ACAT2; GCAT [PMID 2263504, 9765291, 10712613, 13783048]; GLYAT [PMID 657530, 3707752, 9765291, 10079066, 10903396, 11406611 and 1 more]; HADHA; HADHB [PMID 7649996, 7775433, 7923814, 9469587, 9568246, 9765291 and 8 more]; HMGCS2 [PMID 7893153, 9765291, 13783048]; OXCT1 [PMID 9765291, 10964512, 11756565].
SUCLG2 catalyses a step that precedes the step catalysed by ACAA2 [PMID 7649996, 7775433, 7923814, 9469587, 9568246, 9765291 and 10 more]; ACADSB; ACAT1 [PMID 676035, 3709573, 9765290, 9765291, 10727444, 13181903 and 5 more]; ACAT2; ACSM1 [PMID 3297476, 9765290, 9765291, 10434065, 10727444, 11470804 and 6 more]; ACSM2B [PMID 3705620, 5862532, 9765290, 9765291, 10434065, 10727444 and 6 more]; ACSS1 [PMID 4326157, 9765290, 9765291, 10727444, 11150295, 13181903 and 6 more]; ACSS2; ACSS3 [PMID 9765290, 9765291, 10727444, 13181903, 15234968, 16788062 and 3 more]; ALDH6A1 [PMID 1527093, 6418146, 9765290, 9765291, 10727444, 10947204 and 5 more]; BCKDHA [PMID 1429740, 2188967, 2914958, 7918575, 9765290, 9765291 and 9 more]; BCKDHB [PMID 1429740, 2188967, 2699399, 2914958, 7918575, 9665099 and 11 more]; DBT [PMID 1429740, 2188967, 2914958, 7918575, 9765290, 9765291 and 9 more]; HADHA [PMID 1550553, 9765290, 9765291, 10727444, 13181903, 15234968 and 2 more]; HADHB [PMID 1550553, 7649996, 7775433, 7923814, 9469587, 9568246 and 17 more]; OXCT1 [PMID 9765291, 10964512, 11756565].